# Diphyllin
KEGG compound C10559

## Properties
* Formula: C21H16O7
* Exact mass: 380.0896
* Mol weight: 380.35

## Classification
* Phytochemical compounds > Phenylpropanoids > Lignans > Lignans

## Cross-references
* CAS: 22055-22-7
* PubChem: 12742
* ChEBI: 4645
* KNApSAcK: C00002600
* J-GLOBAL: J359.026G
